Caption: Biosynthesis of coenzyme Q10. Schematic showing the pathway of various metabolic precursors leading to the formation of the quinone head (PHB), the isoprene tail (decaprenyl diphosphate), and the final Coenzyme Q product. Reflected in red are the various enzymatic steps that are rate limiting. UbiC and UbiA are specific genes from E. coli, and Coq2 is from S. cerevisiae. Unlabelled arrows between chorismate and tyrosine and PHB; FPP and decaprenyl diphosphate; and decaprenyl-4-hydrobenzoic acid and coenzyme Q10 denote the presence of multiple steps that have been abbreviated
Paper: Cellular factories for coenzyme Q10 production. Sean Qiu En Lee, et al. Microb Cell Fact. 2017;16:39. PMC5335738, F2
Pathway figure: Biosynthesis of coenzyme Q10
